Pathway: selenocysteinyl-tRNA(Sec) biosynthesis
Organism: Polaromonas naphthalenivorans (strain CJ2)

Class: Aminoacyl-tRNA biosynthesis

Sub-pathway: L-seryl-tRNA(Sec) from L-serine and tRNA(Sec)
Step 1 of 1: Serine--tRNA ligase, gene serS (Pnap_3335), UniProt A1VSK4, EC 6.1.1.11
  tRNA(Ser) + L-serine + ATP = L-seryl-tRNA(Ser) + AMP + diphosphate + H(+) [RHEA:12292]
  tRNA(Sec) + L-serine + ATP = L-seryl-tRNA(Sec) + AMP + diphosphate + H(+) [RHEA:42580]
  Location: Cytoplasm
  Function: Catalyzes the attachment of serine to tRNA(Ser). Is also able to aminoacylate tRNA(Sec) with serine, to form the misacylated tRNA L-seryl-tRNA(Sec), which will be further converted into selenocysteinyl-tRNA(Sec).
  Evidence for the pathway: by sequence model
